Organism: Staphylococcus capitis SK14
Source: RegPrecise 3
Regulator type: Transcription factor
Regulation mode: activator
Size: 2 genes in 1 operons
Method: comparative genomics reconstruction; positions are relative to the first gene's start codon

Regulated operons:
Operon pdxS-pdxT
  Site: TCTGACCC-(16)-ATTGAACC-(7)-ATATCAGT at -92 (score 11.4)
  pdxS (STACA0001_0516): Pyridoxine biosynthesis glutamine amidotransferase, synthase subunit (EC 2.4.2.-)
  pdxT (STACA0001_0515): Pyridoxine biosynthesis glutamine amidotransferase, glutaminase subunit (EC 2.4.2.-)

Regulon: PdxR regulon
Biological process: Pyridoxine biosynthesis
Effector: Pyridoxal-5-phosphate
Regulator family: GntR/MocR
Regulog: PdxR - Staphylococcaceae
